Compound: Kalihinol A
KEGG compound C17004

[Properties]
- Formula: C22H33ClN2O2
- Exact mass: 392.2231
- Mol weight: 392.9626

[Cross-references]
- CAS: 91294-83-6
- PubChem: 135626080
